Enzyme: MUSK
Organism: Homo sapiens
Modification: phosphorylation
Protein name: Muscle, skeletal receptor tyrosine-protein kinase

Substrates and sites (the sources may list a subunit or partner of the modifying enzyme):
- DOK7: Tyr395 [SIGNOR; PMID 20603078]; Tyr405 [SIGNOR; PMID 20603078]